Relations of Homo sapiens CYSLTR1 in Comparative Toxicogenomics Database, through Pathway Commons
Gene-to-gene relations here were derived automatically, often by joining two papers through a shared chemical. They need not mean that one gene acts on the other.

CYSLTR1 changes the state of ALG2 [PMID 8014876, 9934474, 10391245, 10462554, 10509933, 11093801 and 6 more]; ALOX5 [PMID 7577949, 8014876, 9934474, 10391245, 10462554, 10509933 and 6 more]; ALPP [PMID 8014876, 9934474, 10391245, 10462554, 10509933, 11093801 and 6 more]; ANXA5 [PMID 8014876, 9934474, 10391245, 10462554, 10509933, 11093801 and 7 more]; AOC1 [PMID 8014876, 9934474, 10391245, 10462554, 10509933, 11093801 and 6 more]; BID [PMID 8014876, 9934474, 10391245, 10462554, 10509933, 11093801 and 6 more]; CALM1 [PMID 8014876, 9934474, 10391245, 10462554, 10509933, 11093801 and 7 more]; CAPN1 [PMID 8014876, 9934474, 10391245, 10462554, 10509933, 11093801 and 6 more]; CASR [PMID 8014876, 9934474, 10391245, 10462554, 10509933, 11093801 and 5 more]; CDK5R1 [PMID 8014876, 9934474, 10391245, 10462554, 10509933, 11093801 and 6 more]; CP [PMID 8014876, 9934474, 10391245, 10462554, 10509933, 11093801 and 6 more]; F8 [PMID 8014876, 9934474, 10391245, 10462554, 10509933, 11093801 and 6 more]; GABBR1 [PMID 8014876, 9934474, 10391245, 10462554, 10509933, 11093801 and 6 more]; GABBR2 [PMID 8014876, 9934474, 10391245, 10462554, 10509933, 11093801 and 6 more]; GAST [PMID 8014876, 9277405, 9934474, 10391245, 10462554, 10509933 and 6 more]; IL1B [PMID 8014876, 9934474, 10391245, 10462554, 10509933, 11093801 and 6 more]; IL2 [PMID 8014876, 9934474, 10391245, 10462554, 10509933, 11093801 and 6 more]; ITGB1BP2 [PMID 8014876, 9934474, 10391245, 10462554, 10509933, 11093801 and 6 more]; ITIH1 [PMID 8014876, 9934474, 10391245, 10462554, 10509933, 11093801 and 6 more]; ITIH2 [PMID 8014876, 9934474, 10391245, 10462554, 10509933, 11093801 and 6 more]; MARCO [PMID 8014876, 9934474, 10391245, 10462554, 10509933, 11093801 and 6 more]; MGP [PMID 8014876, 9934474, 10391245, 10462554, 10509933, 11093801 and 6 more]; MMP2 [PMID 8014876, 9934474, 10391245, 10462554, 10509933, 11093801 and 6 more]; MMP9 [PMID 8014876, 9934474, 10391245, 10462554, 10509933, 11093801 and 6 more]; OCLN [PMID 8014876, 9934474, 10391245, 10462554, 10509933, 11054866 and 6 more].
CYSLTR1 changes the state of PCDH19 [PMID 8014876, 9934474, 10391245, 10462554, 10509933, 11093801 and 6 more]; PRL [PMID 6197504, 8014876, 9934474, 10391245, 10462554, 10509933 and 6 more]; PRLR [PMID 6197504, 8014876, 9934474, 10391245, 10462554, 10509933 and 6 more]; PTK2 [PMID 8014876, 9934474, 10391245, 10462554, 10509933, 10640419 and 8 more]; RYR1 [PMID 8014876, 9934474, 10391245, 10462554, 10509933, 11093801 and 7 more]; S100A13 [PMID 8014876, 9934474, 10391245, 10462554, 10509933, 11093801 and 6 more]; S100A2 [PMID 8014876, 9934474, 10391245, 10462554, 10509933, 11093801 and 6 more]; S100A8 [PMID 8014876, 9934474, 10391245, 10462554, 10509933, 11093801 and 6 more]; S100A9 [PMID 8014876, 9934474, 10391245, 10462554, 10509933, 11093801 and 6 more]; SOD1 [PMID 8014876, 9934474, 10391245, 10462554, 10509933, 11093801 and 5 more]; SUGT1 [PMID 8014876, 9934474, 10391245, 10462554, 10509933, 11093801 and 6 more]; TJP1 [PMID 8014876, 9934474, 10391245, 10462554, 10509933, 11054866 and 6 more]; TNFAIP6 [PMID 8014876, 9934474, 10391245, 10462554, 10509933, 11093801 and 6 more]; TNNC1 [PMID 8014876, 9934474, 10391245, 10462554, 10509933, 11093801 and 6 more]; UMOD [PMID 8014876, 9934474, 10391245, 10462554, 10509933, 11093801 and 6 more]; WNT5A [PMID 8014876, 9934474, 10391245, 10462554, 10509933, 11093801 and 6 more].
CYSLTR1 controls expression of CXCL8 [PMID 20083671]; TNF.
CYSLTR1 controls production of Ca ++ [PMID 8014876, 9934474, 10391245, 10462554, 10509933, 11093801 and 5 more].
CYSLTR1 has its expression controlled by IL4.
CYSLTR1 has its state changed by ALOX5 [PMID 8014876, 8384568, 9620942, 10391245, 10462554, 10825389 and 10 more]; ALOX5AP [PMID 8384568, 10391245, 10462554, 10825389, 11996896, 12853847]; LTC4S [PMID 8384568, 10391245, 10462554, 10666225, 10825389, 11996896 and 1 more]; PLA2G5 [PMID 8384568, 9495842, 10391245, 10462554, 10825389, 11996896 and 1 more].
CYSLTR1 is affected by BAYu9773 [PMID 10825389, 11093801, 14718577, 18651869]; MK 571 [PMID 8014876, 8384568, 10391245, 11705452, 14718577]; S-(1,2-dichlorovinyl)-L-cysteine [PMID 35811015]; UDP; Vincristine [PMID 23649840]; acetylsalicylic acid [PMID 17641958, 19767084]; all-trans-retinoic acid [PMID 33167477]; asbestos [PMID 22398240]; ethyl methanesulfonate [PMID 23649840]; formaldehyde [PMID 23649840]; hydrogen peroxide [PMID 18951874]; ketorolac [PMID 19767084]; leukotriene C4; leukotriene D4 [PMID 18704935]; leukotriene E4; lipopolysaccharide [PMID 35811015]; methyl methanesulfonate [PMID 23649840]; montelukast [PMID 9620942, 10391245, 10462554, 11996896, 12853847, 14718577 and 2 more]; ozone [PMID 35430440]; theophylline [PMID 18951874]; tomelukast [PMID 9620942, 14718577]; zafirlukast [PMID 8014876, 8384568, 9620942, 9647482, 10391245, 10462554 and 8 more].